Organism: Homo sapiens
Assembly: Heterodecamer

Components:
- EIF2B2 (Translation initiation factor eIF2B subunit beta, UniProt P49770), 2 copies
- EIF2B5 (Translation initiation factor eIF2B subunit epsilon, UniProt Q13144), 2 copies
- EIF2B1 (Translation initiation factor eIF2B subunit alpha, UniProt Q14232), 2 copies
- EIF2B3 (Translation initiation factor eIF2B subunit gamma, UniProt Q9NR50), 2 copies
- EIF2B4 (Translation initiation factor eIF2B subunit delta, UniProt Q9UI10), 2 copies

Disease: A new leukoencephalopathy, the CACH syndrome (Childhood Ataxia with Central nervous system Hypomyelination) or VWM (Vanishing White Matter) was identified on clinical and MRI criteria. Classically, this disease is characterized by (1) an onset between 2 and 5 years of age, with a cerebello-spastic syndrome exacerbated by episodes of fever or head trauma leading to death after 5 to 10 years of disease evolution, (2) a diffuse involvement of the white matter on cerebral MRI with a CSF-like signal intensity (cavitation), (3) a recessive autosomal mode of inheritance, (4) neuropathologic findings consistent with a cavitating orthochromatic leukodystrophy with increased number of oligodendrocytes with sometimes ``foamy'' aspect. [MONDO:0011380]
Reactome: R-HSA-72526
PDB structures: 6EZO, 6CAJ, 7TRJ
EMDB maps: EMD-4162, EMD-7442, EMD-26098
Evidence: physical interaction evidence used in manual assertion (ECO:0000353); intact:EBI-20597477
References: PMID 29599245, PMID 29599213, PMID 35416150

Complex: Eukaryotic translation initiation factor 2B complex
Complex Portal accession: CPX-8343
Also called: eIF-2B complex

A dedicated guanine nucleotide exchange factor for the eukaryotic initiation factor 2 (CPX-2716), catalyzing the exchange of GDP to GTP.

Properties: The EIF2B5 subunit contains the enzyme’s catalytic center. The structurally homologous EIF2B2, EIF2B3, and EIF2B4 subunits form the regulatory core that modulates eIF2B’s catalytic activity. The substrate-binding surface is increased by the formation of the twofold symmetric interface between the two tetrameric (EIF2B2-EIF2B3-EIF2B4-EIF2B5) subcomplexes.

Gene Ontology: guanyl-nucleotide exchange factor activity (GO:0005085); eukaryotic translation initiation factor 2B complex (GO:0005851); positive regulation of translational initiation (GO:0045948)